Reaction: glycerophosphatidylethanolamine (MNXM1364224) + H(+) (MNXM1) + dodecanoate (MNXM402) = 2-dodecanoyl-sn-glycero-3-phosphoethanolamine (MNXM34808) + H2O (WATER)
Mass and charge balanced.
Compounds:
- glycerophosphatidylethanolamine (MNXM1364224; chebi:52330), C5H14NO6P, charge 0, SMILES NCCOP(=O)(O)OCC(O)CO
- H(+) (MNXM1; mnx:PROTON), H, charge 1, SMILES [H+]
- dodecanoate (MNXM402; chebi:18262), C12H23O2, charge -1, SMILES CCCCCCCCCCCC(=O)[O-]
- 2-dodecanoyl-sn-glycero-3-phosphoethanolamine (MNXM34808; slm:000043349), C17H36NO7P, charge 0, SMILES CCCCCCCCCCCC(=O)O[C@H](CO)COP(=O)([O-])OCC[NH3+]
- H2O (WATER; mnx:WATER), H2O, charge 0, SMILES [H]O[H]

The same reaction in each source database:
- BiGG: Dodecanoate (n-C12:0) + Sn-Glycero-3-phosphoethanolamine + H+ = 2-Acyl-sn-glycero-3-phosphoethanolamine (n-C12:0) + H2O H2O
- VMH: Water + 2-Acyl-sn-glycero-3-phosphoethanolamine (n-C12:0) => h + laurate + sn-Glycero-3-phosphoethanolamine

Names: Lysophospholipase L2 (2-acylglycerophosphoethanolamine, n-C12:0)

Source identifiers: BiGG LPLIPAL2E120, VMH LPLIPAL2E120
MetaNetX MNXR101183
